crepenynic acid
Rattus norvegicus, Comparative Toxicogenomics Database, MeSH C047148

Effects on cell and tissue processes:
- [methylmercuric chloride affects lipid metabolic process] which results in decreased abundance of crepenynic acid, in Feces (PMID 31918252)
